Fatty acid biosynthesis in Neisseria meningitidis serogroup A / serotype 4A (strain DSM 15465 / Z2491)

Class: Lipid metabolism

Member: Acyl carrier protein, gene acpP (NMA0043), UniProt P63441
  Location: Cytoplasm
  Function: Carrier of the growing fatty acid chain in fatty acid biosynthesis.
  Evidence for the pathway: by sequence model
Member: Beta-ketoacyl-[acyl-carrier-protein] synthase III, gene fabH (NMA0538), UniProt Q9JW56, EC 2.3.1.180
  malonyl-[ACP] + acetyl-CoA + H(+) = 3-oxobutanoyl-[ACP] + CO2 + CoA [RHEA:12080]
  Location: Cytoplasm
  Evidence for the pathway: by sequence model
